iEcHS_1320: Transport, Outer Membrane Porin (part 2 of 2)
Organism: Escherichia coli HS
271 reactions and 6 genes.

reaction | equation | compartment | EC | gene rule | PMID
GTHRDtex: Glutathione transport via diffusion (extracellular to periplasm) | Reduced glutathione [extracellular space] <-> Reduced glutathione [periplasm] | several | - | phoE [EcHS_A0268] or ompF [EcHS_A1037] or ompN [EcHS_A1463] or ompC [EcHS_A2354] | -
GTPtex: GTP transport via diffusion (extracellular to periplasm) | GTP [extracellular space] <-> GTP [periplasm] | several | - | phoE [EcHS_A0268] or ompF [EcHS_A1037] or ompN [EcHS_A1463] or ompC [EcHS_A2354] | -
HG2tex: Mercury (Hg+2) transport via diffusion (extracellular to periplasm) | Mercury charged 2 [extracellular space] <-> Mercury charged 2 [periplasm] | several | - | phoE [EcHS_A0268] or ompF [EcHS_A1037] or ompN [EcHS_A1463] or ompC [EcHS_A2354] | -
H2O2tex: Hydrogen peroxide transport via diffusion (external) | Hydrogen peroxide [extracellular space] <-> Hydrogen peroxide [periplasm] | several | - | phoE [EcHS_A0268] or ompF [EcHS_A1037] or ompN [EcHS_A1463] or ompC [EcHS_A2354] | -
HIStex: L-histidine transport via diffusion (extracellular to periplasm) | L-Histidine [extracellular space] <-> L-Histidine [periplasm] | several | - | phoE [EcHS_A0268] or ompF [EcHS_A1037] or ompN [EcHS_A1463] or ompC [EcHS_A2354] | -
H2Otex: H2O transport via diffusion (extracellular to periplasm) | H2O [extracellular space] <-> H2O [periplasm] | several | - | ompA [EcHS_A1066] or ompC [EcHS_A2354] or phoE [EcHS_A0268] or ompG [EcHS_A1434] or ompN [EcHS_A1463] or ompF [EcHS_A1037] (can also be spontaneous) | -
H2Stex: H2s transport via diffusion (extracellular to periplasm) | Hydrogen sulfide [extracellular space] <-> Hydrogen sulfide [periplasm] | several | - | phoE [EcHS_A0268] or ompF [EcHS_A1037] or ompN [EcHS_A1463] or ompC [EcHS_A2354] | -
H2tex: Hydrogen transport via diffusion (extracellular to periplasm) | Hydrogen [extracellular space] <-> Hydrogen [periplasm] | several | - | phoE [EcHS_A0268] or ompF [EcHS_A1037] or ompN [EcHS_A1463] or ompC [EcHS_A2354] | -
HOMtex: L-homoserine transport via diffusion (extracellular to periplasm) | L-Homoserine [extracellular space] <-> L-Homoserine [periplasm] | several | - | phoE [EcHS_A0268] or ompF [EcHS_A1037] or ompN [EcHS_A1463] or ompC [EcHS_A2354] | -
HPPPNtex: 3-(3-hydroxyphenyl)propionate transport via diffusion (extracellular to periplasm) | 3-(3-hydroxy-phenyl)propionate [extracellular space] <-> 3-(3-hydroxy-phenyl)propionate [periplasm] | several | - | ompF [EcHS_A1037] or ompN [EcHS_A1463] or ompC [EcHS_A2354] or phoE [EcHS_A0268] | -
G6Ptex: Glucose 6-phosphate transport via diffusion (extracellular to periplasm) | D-Glucose 6-phosphate [extracellular space] <-> D-Glucose 6-phosphate [periplasm] | several | - | phoE [EcHS_A0268] or ompF [EcHS_A1037] or ompN [EcHS_A1463] or ompC [EcHS_A2354] | -
GAL1Ptex: D-galactose 1-phosphate transport via diffusion (extracellular to periplasm) | Alpha-D-Galactose 1-phosphate [extracellular space] <-> Alpha-D-Galactose 1-phosphate [periplasm] | several | - | phoE [EcHS_A0268] or ompF [EcHS_A1037] or ompN [EcHS_A1463] or ompC [EcHS_A2354] | -
GALBDtex: Beta D-galactose transport via diffusion (extracellular to periplasm) | Beta D-Galactose [extracellular space] <-> Beta D-Galactose [periplasm] | several | - | phoE [EcHS_A0268] or ompF [EcHS_A1037] or ompN [EcHS_A1463] or ompC [EcHS_A2354] | -
HXAtex: Hexanoate transport via diffusion (extracellular to periplasm) | Hexanoate (n-C6:0) [extracellular space] <-> Hexanoate (n-C6:0) [periplasm] | several | - | ompC [EcHS_A2354] or phoE [EcHS_A0268] or ompF [EcHS_A1037] or ompN [EcHS_A1463] | -
ISETACtex: Isethionate transport via diffusion (extracellular to periplasm) | Isethionic acid [extracellular space] <-> Isethionic acid [periplasm] | several | - | phoE [EcHS_A0268] or ompF [EcHS_A1037] or ompN [EcHS_A1463] or ompC [EcHS_A2354] | -
HYXNtex: Hypoxanthine transport via diffusion (extracellular to periplasm) | Hypoxanthine [extracellular space] <-> Hypoxanthine [periplasm] | several | - | phoE [EcHS_A0268] or ompF [EcHS_A1037] or ompN [EcHS_A1463] or ompC [EcHS_A2354] | -
GALCTNLtex: L-galactonate transport via diffusion (extracellular to periplasm) | L-Galactonate [extracellular space] <-> L-Galactonate [periplasm] | several | - | ompC [EcHS_A2354] or ompN [EcHS_A1463] or ompF [EcHS_A1037] or phoE [EcHS_A0268] | -
Htex: Proton transport via diffusion (extracellular to periplasm) | H+ [extracellular space] <-> H+ [periplasm] | several | - | ompF [EcHS_A1037] or ompN [EcHS_A1463] or ompC [EcHS_A2354] or phoE [EcHS_A0268] | -
GALCTNtex: D-galactonate transport via diffusion (extracellular to periplasm) | D-Galactonate [extracellular space] <-> D-Galactonate [periplasm] | several | - | phoE [EcHS_A0268] or ompF [EcHS_A1037] or ompN [EcHS_A1463] or ompC [EcHS_A2354] | -
Ktex: Potassium transport via diffusion (extracellular to periplasm) | Potassium [extracellular space] <-> Potassium [periplasm] | several | - | phoE [EcHS_A0268] or ompF [EcHS_A1037] or ompN [EcHS_A1463] or ompC [EcHS_A2354] | -
L_LACtex: L-lactate transport via diffusion (extracellular to periplasm) | L-Lactate [extracellular space] <-> L-Lactate [periplasm] | several | - | ompF [EcHS_A1037] or ompN [EcHS_A1463] or ompC [EcHS_A2354] or phoE [EcHS_A0268] | -
IDONtex: L-idonate transport via diffusion (extracellular to periplasm) | L-Idonate [extracellular space] <-> L-Idonate [periplasm] | several | - | phoE [EcHS_A0268] or ompF [EcHS_A1037] or ompN [EcHS_A1463] or ompC [EcHS_A2354] | -
GALCTtex: D-galactarte transport via diffusion (extracellular to periplasm) | D-Galactarate [extracellular space] <-> D-Galactarate [periplasm] | several | - | phoE [EcHS_A0268] or ompF [EcHS_A1037] or ompN [EcHS_A1463] or ompC [EcHS_A2354] | -
LALADGLUtex: L-alanyl-D-glutamate transport via diffusion (extracellular to periplasm) | L-alanine-D-glutamate [extracellular space] <-> L-alanine-D-glutamate [periplasm] | several | - | ompC [EcHS_A2354] or ompN [EcHS_A1463] or phoE [EcHS_A0268] or ompF [EcHS_A1037] | -
LALALGLUtex: L-alanyl-L-glutamate transport via diffusion (extracellular to periplasm) | L-alanine-L-glutamate [extracellular space] <-> L-alanine-L-glutamate [periplasm] | several | - | ompC [EcHS_A2354] or ompN [EcHS_A1463] or phoE [EcHS_A0268] or ompF [EcHS_A1037] | -
ILEtex: L-isoleucine transport via diffusion (extracellular to periplasm) | L-Isoleucine [extracellular space] <-> L-Isoleucine [periplasm] | several | - | phoE [EcHS_A0268] or ompF [EcHS_A1037] or ompN [EcHS_A1463] or ompC [EcHS_A2354] | -
IMPtex: IMP transport via diffusion (extracellular to periplasm) | IMP [extracellular space] <-> IMP [periplasm] | several | - | phoE [EcHS_A0268] or ompF [EcHS_A1037] or ompN [EcHS_A1463] or ompC [EcHS_A2354] | -
INDOLEtex: Indole transport via diffusion (extracellular to periplasm) | Indole [extracellular space] <-> Indole [periplasm] | several | - | phoE [EcHS_A0268] or ompF [EcHS_A1037] or ompN [EcHS_A1463] or ompC [EcHS_A2354] | -
LCTStex: Lactose transport via diffusion (extracellular to periplasm) | Lactose [extracellular space] <-> Lactose [periplasm] | several | - | phoE [EcHS_A0268] or ompF [EcHS_A1037] or ompN [EcHS_A1463] or ompC [EcHS_A2354] | -
INSTtex: Inositol transport via diffusion (extracellular to periplasm) | Myo-Inositol [extracellular space] <-> Myo-Inositol [periplasm] | several | - | phoE [EcHS_A0268] or ompF [EcHS_A1037] or ompN [EcHS_A1463] or ompC [EcHS_A2354] | -
LEUtex: L-leucine transport via diffusion (extracellular to periplasm) | L-Leucine [extracellular space] <-> L-Leucine [periplasm] | several | - | phoE [EcHS_A0268] or ompF [EcHS_A1037] or ompN [EcHS_A1463] or ompC [EcHS_A2354] | -
GALTtex: Galactitol transport via diffusion (extracellular to periplasm) | Galactitol [extracellular space] <-> Galactitol [periplasm] | several | - | phoE [EcHS_A0268] or ompF [EcHS_A1037] or ompN [EcHS_A1463] or ompC [EcHS_A2354] | -
GALURtex: D-galacturonate transport via diffusion (extracellular to periplasm) | D-Galacturonate [extracellular space] <-> D-Galacturonate [periplasm] | several | - | phoE [EcHS_A0268] or ompF [EcHS_A1037] or ompN [EcHS_A1463] or ompC [EcHS_A2354] | -
LIPOtex: Lipoate transport via diffusion (extracellular to periplasm) | Lipoate [extracellular space] <-> Lipoate [periplasm] | several | - | ompN [EcHS_A1463] or ompC [EcHS_A2354] or ompF [EcHS_A1037] or phoE [EcHS_A0268] | -
LYStex: L-lysine transport via diffusion (extracellular to periplasm) | L-Lysine [extracellular space] <-> L-Lysine [periplasm] | several | - | phoE [EcHS_A0268] or ompF [EcHS_A1037] or ompN [EcHS_A1463] or ompC [EcHS_A2354] | -
LYXtex: L-Lyxose transport via diffusion (extracellular to periplasm) | L-Lyxose [extracellular space] <-> L-Lyxose [periplasm] | several | - | phoE [EcHS_A0268] or ompF [EcHS_A1037] or ompN [EcHS_A1463] or ompC [EcHS_A2354] | -
MALDtex: D-Malate transport via diffusion (extracellular to periplasm) | D-Malate [extracellular space] <-> D-Malate [periplasm] | several | - | ompC [EcHS_A2354] or ompN [EcHS_A1463] or phoE [EcHS_A0268] or ompF [EcHS_A1037] | -
MALtex: Malate transport via diffusion (extracellular to periplasm) | L-Malate [extracellular space] <-> L-Malate [periplasm] | several | - | phoE [EcHS_A0268] or ompF [EcHS_A1037] or ompN [EcHS_A1463] or ompC [EcHS_A2354] | -
MAN6Ptex: Mannose 6-phosphate transport via diffusion (extracellular to periplasm) | D-Mannose 6-phosphate [extracellular space] <-> D-Mannose 6-phosphate [periplasm] | several | - | phoE [EcHS_A0268] or ompF [EcHS_A1037] or ompN [EcHS_A1463] or ompC [EcHS_A2354] | -
MANGLYCtex: 2-O-alpha-mannosyl-D-glycerate transport via diffusion (extracellular to periplasm) | 2(alpha-D-Mannosyl)-D-glycerate [extracellular space] <-> 2(alpha-D-Mannosyl)-D-glycerate [periplasm] | several | - | phoE [EcHS_A0268] or ompF [EcHS_A1037] or ompN [EcHS_A1463] or ompC [EcHS_A2354] | -
MANtex: D-mannose transport via diffusion (extracellular to periplasm) | D-Mannose [extracellular space] <-> D-Mannose [periplasm] | several | - | phoE [EcHS_A0268] or ompF [EcHS_A1037] or ompN [EcHS_A1463] or ompC [EcHS_A2354] | -
MMETtex: S-methyl-L-methionine transport via diffusion (extracellular to periplasm) | S-Methyl-L-methionine [extracellular space] <-> S-Methyl-L-methionine [periplasm] | several | - | phoE [EcHS_A0268] or ompF [EcHS_A1037] or ompN [EcHS_A1463] or ompC [EcHS_A2354] | -
MNLtex: Mannitol transport via diffusion (extracellular to periplasm) | D-Mannitol [extracellular space] <-> D-Mannitol [periplasm] | several | - | phoE [EcHS_A0268] or ompF [EcHS_A1037] or ompN [EcHS_A1463] or ompC [EcHS_A2354] | -
MNtex: Manganese (Mn+2) transport via diffusion (extracellular to periplasm) | Manganese [extracellular space] <-> Manganese [periplasm] | several | - | phoE [EcHS_A0268] or ompF [EcHS_A1037] or ompN [EcHS_A1463] or ompC [EcHS_A2354] | -
MOBDtex: Molybdate transport via diffusion (extracellular to periplasm) | Molybdate [extracellular space] <-> Molybdate [periplasm] | several | - | phoE [EcHS_A0268] or ompF [EcHS_A1037] or ompN [EcHS_A1463] or ompC [EcHS_A2354] | -
NAtex: Sodium transport via diffusion (extracellular to periplasm) | Sodium [extracellular space] <-> Sodium [periplasm] | several | - | phoE [EcHS_A0268] or ompF [EcHS_A1037] or ompN [EcHS_A1463] or ompC [EcHS_A2354] | -
MELIBtex: Melibiose transport via diffusion (extracellular to periplasm) | Melibiose [extracellular space] <-> Melibiose [periplasm] | several | - | phoE [EcHS_A0268] or ompF [EcHS_A1037] or ompN [EcHS_A1463] or ompC [EcHS_A2354] | -
MSO3tex: Methanesulfonate transport via diffusion (extracellular to periplasm) | Methanesulfonate [extracellular space] <-> Methanesulfonate [periplasm] | several | - | phoE [EcHS_A0268] or ompF [EcHS_A1037] or ompN [EcHS_A1463] or ompC [EcHS_A2354] | -
NH4tex: Ammonia transport via diffusion (extracellular to periplasm) | Ammonium [extracellular space] <-> Ammonium [periplasm] | several | - | phoE [EcHS_A0268] or ompF [EcHS_A1037] or ompN [EcHS_A1463] or ompC [EcHS_A2354] | -
MEOHtex: Methanol transport via diffusion (extracellular to periplasm) | Methanol [extracellular space] <-> Methanol [periplasm] | several | - | ompN [EcHS_A1463] or ompF [EcHS_A1037] or ompC [EcHS_A2354] or phoE [EcHS_A0268] | -
N2Otex: Nitrious oxide transport via diffusion (extracellular to periplasm) | Nitrous oxide [extracellular space] <-> Nitrous oxide [periplasm] | several | - | phoE [EcHS_A0268] or ompF [EcHS_A1037] or ompN [EcHS_A1463] or ompC [EcHS_A2354] | -
NACtex: Nicotinic acid transport via diffusion (extracellular to periplasm) | Nicotinate [extracellular space] <-> Nicotinate [periplasm] | several | - | phoE [EcHS_A0268] or ompF [EcHS_A1037] or ompN [EcHS_A1463] or ompC [EcHS_A2354] | -
NI2tex: Nickel transport via diffusion (extracellular to periplasm) | Nickel [extracellular space] <-> Nickel [periplasm] | several | - | phoE [EcHS_A0268] or ompF [EcHS_A1037] or ompN [EcHS_A1463] or ompC [EcHS_A2354] | -
NMNtex: NMN transport via diffusion (extracellular to periplasm) | NMN [extracellular space] <-> NMN [periplasm] | several | - | phoE [EcHS_A0268] or ompF [EcHS_A1037] or ompN [EcHS_A1463] or ompC [EcHS_A2354] | -
NO3tex: Nitrate transport via diffusion (extracellular to periplasm) | Nitrate [extracellular space] <-> Nitrate [periplasm] | several | - | ompN [EcHS_A1463] or phoE [EcHS_A0268] or ompF [EcHS_A1037] or ompC [EcHS_A2354] | -
NOtex: Nitric oxide transport via diffusion (extracellular to periplasm) | Nitric oxide [extracellular space] <-> Nitric oxide [periplasm] | several | - | phoE [EcHS_A0268] or ompF [EcHS_A1037] or ompN [EcHS_A1463] or ompC [EcHS_A2354] | -
NO2tex: Nitrite transport via diffusion (extracellular to periplasm) | Nitrite [extracellular space] <-> Nitrite [periplasm] | several | - | phoE [EcHS_A0268] or ompF [EcHS_A1037] or ompN [EcHS_A1463] or ompC [EcHS_A2354] | -
METDtex: D-methionine transport via diffusion (extracellular to periplasm) | D-Methionine [extracellular space] <-> D-Methionine [periplasm] | several | - | phoE [EcHS_A0268] or ompF [EcHS_A1037] or ompN [EcHS_A1463] or ompC [EcHS_A2354] | -
O2Stex: Superoxide anion transport via diffusion (extracellular to periplasm) | Superoxide anion [extracellular space] <-> Superoxide anion [periplasm] | several | - | ompN [EcHS_A1463] or ompC [EcHS_A2354] or phoE [EcHS_A0268] or ompF [EcHS_A1037] | -
O2tex: Oxygen transport via diffusion (extracellular to periplasm) | O2 [extracellular space] <-> O2 [periplasm] | several | - | phoE [EcHS_A0268] or ompF [EcHS_A1037] or ompN [EcHS_A1463] or ompC [EcHS_A2354] | -
OCTAtex: Octanoate transport via diffusion (extracellular to periplasm) | Octanoate (n-C8:0) [extracellular space] <-> Octanoate (n-C8:0) [periplasm] | several | - | phoE [EcHS_A0268] or ompF [EcHS_A1037] or ompN [EcHS_A1463] or ompC [EcHS_A2354] | -
METSOX1tex: L-methionine S-oxide diffusion (extracellular) | L-Methionine Sulfoxide [extracellular space] <-> L-Methionine Sulfoxide [periplasm] | several | - | phoE [EcHS_A0268] or ompF [EcHS_A1037] or ompN [EcHS_A1463] or ompC [EcHS_A2354] | -
METSOX2tex: L-methionine R-oxide diffusion (extracellular) | L-methionine-R-sulfoxide [extracellular space] <-> L-methionine-R-sulfoxide [periplasm] | several | - | phoE [EcHS_A0268] or ompF [EcHS_A1037] or ompN [EcHS_A1463] or ompC [EcHS_A2354] | -
ORNtex: Ornithine transport via diffusion (extracellular to periplasm) | Ornithine [extracellular space] <-> Ornithine [periplasm] | several | - | phoE [EcHS_A0268] or ompF [EcHS_A1037] or ompN [EcHS_A1463] or ompC [EcHS_A2354] | -
OROTtex: Orotate transport via diffusion (extracellular to periplasm) | Orotate [extracellular space] <-> Orotate [periplasm] | several | - | ompC [EcHS_A2354] or ompN [EcHS_A1463] or ompF [EcHS_A1037] or phoE [EcHS_A0268] | -
METtex: L-methionine transport via diffusion (extracellular to periplasm) | L-Methionine [extracellular space] <-> L-Methionine [periplasm] | several | - | phoE [EcHS_A0268] or ompF [EcHS_A1037] or ompN [EcHS_A1463] or ompC [EcHS_A2354] | -
PACALDtex: Phenethylacetaldehyde transport via diffusion (extracellular to periplasm) | Phenylacetaldehyde [extracellular space] <-> Phenylacetaldehyde [periplasm] | several | - | phoE [EcHS_A0268] or ompF [EcHS_A1037] or ompN [EcHS_A1463] or ompC [EcHS_A2354] | -
MG2tex: Magnesium (Mg+2) transport via diffusion (extracellular to periplasm) | Magnesium [extracellular space] <-> Magnesium [periplasm] | several | - | phoE [EcHS_A0268] or ompF [EcHS_A1037] or ompN [EcHS_A1463] or ompC [EcHS_A2354] | -
PEAMNtex: Phenethylamine transport via diffusion (extracellular to periplasm) | Phenethylamine [extracellular space] <-> Phenethylamine [periplasm] | several | - | phoE [EcHS_A0268] or ompF [EcHS_A1037] or ompN [EcHS_A1463] or ompC [EcHS_A2354] | -
PHEtex: L-phenylalanine transport via diffusion (extracellular to periplasm) | L-Phenylalanine [extracellular space] <-> L-Phenylalanine [periplasm] | several | - | phoE [EcHS_A0268] or ompF [EcHS_A1037] or ompN [EcHS_A1463] or ompC [EcHS_A2354] | -
MINCYCtex: Minocycline transport via diffusion (extracellular to periplasm) | Minocycline [extracellular space] <-> Minocycline [periplasm] | several | - | ompN [EcHS_A1463] or ompC [EcHS_A2354] or ompF [EcHS_A1037] or phoE [EcHS_A0268] | -
PItex: Phosphate transport via diffusion (extracellular to periplasm) | Phosphate [extracellular space] <-> Phosphate [periplasm] | several | - | phoE [EcHS_A0268] or ompF [EcHS_A1037] or ompN [EcHS_A1463] or ompC [EcHS_A2354] | -
PROGLYtex: L-Prolinylglycine transport via diffusion (extracellular to periplasm) | L-Prolinylglycine [extracellular space] <-> L-Prolinylglycine [periplasm] | several | - | phoE [EcHS_A0268] or ompF [EcHS_A1037] or ompN [EcHS_A1463] or ompC [EcHS_A2354] | -
PROtex: L-proline transport via diffusion (extracellular to periplasm) | L-Proline [extracellular space] <-> L-Proline [periplasm] | several | - | ompN [EcHS_A1463] or ompC [EcHS_A2354] or phoE [EcHS_A0268] or ompF [EcHS_A1037] | -
PSCLYStex: Psicoselysine transporter via diffusion (extracellular) | Psicoselysine [extracellular space] <-> Psicoselysine [periplasm] | several | - | ompC [EcHS_A2354] or ompN [EcHS_A1463] or phoE [EcHS_A0268] or ompF [EcHS_A1037] | -
PNTOtex: Pantothenate transport via diffusion (extracellular to periplasm) | (R)-Pantothenate [extracellular space] <-> (R)-Pantothenate [periplasm] | several | - | phoE [EcHS_A0268] or ompF [EcHS_A1037] or ompN [EcHS_A1463] or ompC [EcHS_A2354] | -
PPALtex: Propanal transport via diffusion (extracellular to periplasm) | Propanal [extracellular space] <-> Propanal [periplasm] | several | - | phoE [EcHS_A0268] or ompF [EcHS_A1037] or ompN [EcHS_A1463] or ompC [EcHS_A2354] | -
PSERtex: Phospho-L-serine transport via diffusion (extracellular to periplasm) | O-Phospho-L-serine [extracellular space] <-> O-Phospho-L-serine [periplasm] | several | - | phoE [EcHS_A0268] or ompF [EcHS_A1037] or ompN [EcHS_A1463] or ompC [EcHS_A2354] | -
PPAtex: Propionate transport via diffusion | Propionate (n-C3:0) [extracellular space] <-> Propionate (n-C3:0) [periplasm] | several | - | ompN [EcHS_A1463] or ompF [EcHS_A1037] or ompC [EcHS_A2354] or phoE [EcHS_A0268] | -
PTRCtex: Putrescine transport via diffusion (extracellular to periplasm) | Putrescine [extracellular space] <-> Putrescine [periplasm] | several | - | phoE [EcHS_A0268] or ompF [EcHS_A1037] or ompN [EcHS_A1463] or ompC [EcHS_A2354] | -
PPPNtex: 3-phenylpropionate transport via diffusion (extracellular to periplasm) | Phenylpropanoate [extracellular space] <-> Phenylpropanoate [periplasm] | several | - | phoE [EcHS_A0268] or ompF [EcHS_A1037] or ompN [EcHS_A1463] or ompC [EcHS_A2354] | -
PPTtex: Phosphonate transport via diffusion (extracellular to periplasm) | Phosphonate [extracellular space] <-> Phosphonate [periplasm] | several | - | phoE [EcHS_A0268] or ompF [EcHS_A1037] or ompN [EcHS_A1463] or ompC [EcHS_A2354] | -
PYDAMtex: Pyridoxamine transport via diffusion (extracellular) | Pyridoxamine [extracellular space] <-> Pyridoxamine [periplasm] | several | - | ompC [EcHS_A2354] or ompF [EcHS_A1037] or ompN [EcHS_A1463] or phoE [EcHS_A0268] | -
PYDXtex: Pyridoxal transport via diffusion (extracellular) | Pyridoxal [extracellular space] <-> Pyridoxal [periplasm] | several | - | ompC [EcHS_A2354] or ompF [EcHS_A1037] or ompN [EcHS_A1463] or phoE [EcHS_A0268] | -
PYDXNtex: Pyridoxine transport via diffusion (extracellular) | Pyridoxine [extracellular space] <-> Pyridoxine [periplasm] | several | - | ompC [EcHS_A2354] or ompF [EcHS_A1037] or ompN [EcHS_A1463] or phoE [EcHS_A0268] | -
PYRtex: Pyruvate transport via diffusion (extracellular to periplasm) | Pyruvate [extracellular space] <-> Pyruvate [periplasm] | several | - | phoE [EcHS_A0268] or ompF [EcHS_A1037] or ompN [EcHS_A1463] or ompC [EcHS_A2354] | -
QUIN2tex: Quinate transport via diffusion (extracellular to periplasm) | Quinate [extracellular space] <-> Quinate [periplasm] | several | - | ompC [EcHS_A2354] or ompN [EcHS_A1463] or phoE [EcHS_A0268] or ompF [EcHS_A1037] | -
SKMtex: Shikimate transport via diffusion (extracellular to periplasm) | Shikimate [extracellular space] <-> Shikimate [periplasm] | several | - | phoE [EcHS_A0268] or ompF [EcHS_A1037] or ompN [EcHS_A1463] or ompC [EcHS_A2354] | -
SLNTtex: Selenite transport via diffusion (extracellular to periplasm) | Selenite [extracellular space] <-> Selenite [periplasm] | several | - | ompN [EcHS_A1463] or ompF [EcHS_A1037] or ompC [EcHS_A2354] or phoE [EcHS_A0268] | -
SO2tex: SO2 transport via diffusion (extracellular to periplasm) | Sulfur dioxide [extracellular space] <-> Sulfur dioxide [periplasm] | several | - | phoE [EcHS_A0268] or ompF [EcHS_A1037] or ompN [EcHS_A1463] or ompC [EcHS_A2354] | -
R5Ptex: Ribose 5-phosphate transport via diffusion (extracellular to periplasm) | Alpha-D-Ribose 5-phosphate [extracellular space] <-> Alpha-D-Ribose 5-phosphate [periplasm] | several | - | phoE [EcHS_A0268] or ompF [EcHS_A1037] or ompN [EcHS_A1463] or ompC [EcHS_A2354] | -
SO3tex: Sulfite transport via diffusion (extracellular to periplasm) | Sulfite [extracellular space] <-> Sulfite [periplasm] | several | - | phoE [EcHS_A0268] or ompF [EcHS_A1037] or ompN [EcHS_A1463] or ompC [EcHS_A2354] | -
SO4tex: Sulfate transport via diffusion (extracellular to periplasm) | Sulfate [extracellular space] <-> Sulfate [periplasm] | several | - | phoE [EcHS_A0268] or ompF [EcHS_A1037] or ompN [EcHS_A1463] or ompC [EcHS_A2354] | -
SPMDtex: Spermidine transport via diffusion (extracellular to periplasm) | Spermidine [extracellular space] <-> Spermidine [periplasm] | several | - | phoE [EcHS_A0268] or ompF [EcHS_A1037] or ompN [EcHS_A1463] or ompC [EcHS_A2354] | -
RIBtex: Ribose transport via diffusion (extracellular to periplasm) | D-Ribose [extracellular space] <-> D-Ribose [periplasm] | several | - | phoE [EcHS_A0268] or ompF [EcHS_A1037] or ompN [EcHS_A1463] or ompC [EcHS_A2354] | -
RMNtex: L-rhamnose transport via diffusion (extracellular to periplasm) | L-Rhamnose [extracellular space] <-> L-Rhamnose [periplasm] | several | - | ompC [EcHS_A2354] or phoE [EcHS_A0268] or ompF [EcHS_A1037] or ompN [EcHS_A1463] | -
SUCCtex: Succinate transport via diffusion (extracellular to periplasm) | Succinate [extracellular space] <-> Succinate [periplasm] | several | - | phoE [EcHS_A0268] or ompF [EcHS_A1037] or ompN [EcHS_A1463] or ompC [EcHS_A2354] | -
SERtex: L-serine transport via diffusion (extracellular to periplasm) | L-Serine [extracellular space] <-> L-Serine [periplasm] | several | - | phoE [EcHS_A0268] or ompF [EcHS_A1037] or ompN [EcHS_A1463] or ompC [EcHS_A2354] | -
SUCRtex: Sucrose transport transport via diffusion (extracellular to periplasm) | Sucrose [extracellular space] <-> Sucrose [periplasm] | several | - | phoE [EcHS_A0268] or ompF [EcHS_A1037] or ompN [EcHS_A1463] or ompC [EcHS_A2354] | -
SULFACtex: Sulfoaceate transport via diffusion (extracellular to periplasm) | Sulfoacetate [extracellular space] <-> Sulfoacetate [periplasm] | several | - | ompN [EcHS_A1463] or ompC [EcHS_A2354] or phoE [EcHS_A0268] or ompF [EcHS_A1037] | -
TARTRDtex: D-tartrate transport via diffusion (extracellular to periplasm) | D-tartrate [extracellular space] <-> D-tartrate [periplasm] | several | - | ompN [EcHS_A1463] or ompC [EcHS_A2354] or phoE [EcHS_A0268] or ompF [EcHS_A1037] | -
TARTRtex: Tartrate transport via diffusion (extracellular to periplasm) | L-tartrate [extracellular space] <-> L-tartrate [periplasm] | several | - | phoE [EcHS_A0268] or ompF [EcHS_A1037] or ompN [EcHS_A1463] or ompC [EcHS_A2354] | -
TAURtex: Taurine transport via diffusion (extracellular to periplasm) | Taurine [extracellular space] <-> Taurine [periplasm] | several | - | phoE [EcHS_A0268] or ompF [EcHS_A1037] or ompN [EcHS_A1463] or ompC [EcHS_A2354] | -
TCYNTtex: Thiocyanate transport via diffusion (extracellular to periplasm) | Thiocyanate [extracellular space] <-> Thiocyanate [periplasm] | several | - | phoE [EcHS_A0268] or ompF [EcHS_A1037] or ompN [EcHS_A1463] or ompC [EcHS_A2354] | -
TREtex: Trehalose transport via diffusion (extracellular to periplasm) | Trehalose [extracellular space] <-> Trehalose [periplasm] | several | - | phoE [EcHS_A0268] or ompF [EcHS_A1037] or ompN [EcHS_A1463] or ompC [EcHS_A2354] | -
THMDtex: Thymidine transport via diffusion (extracellular to periplasm) | Thymidine [extracellular space] <-> Thymidine [periplasm] | several | - | phoE [EcHS_A0268] or ompF [EcHS_A1037] or ompN [EcHS_A1463] or ompC [EcHS_A2354] | -
THMtex: Thiamine transport via diffusion (extracellular to periplasm) | Thiamin [extracellular space] <-> Thiamin [periplasm] | several | - | phoE [EcHS_A0268] or ompF [EcHS_A1037] or ompN [EcHS_A1463] or ompC [EcHS_A2354] | -
THRPtex: Phospho-L-threonine transport via diffusion (extracellular to periplasm) | L-Threonine O-3-phosphate [extracellular space] <-> L-Threonine O-3-phosphate [periplasm] | several | - | phoE [EcHS_A0268] or ompF [EcHS_A1037] or ompN [EcHS_A1463] or ompC [EcHS_A2354] | -
TRPtex: L-tryptophan transport via diffusion (extracellular to periplasm) | L-Tryptophan [extracellular space] <-> L-Tryptophan [periplasm] | several | - | phoE [EcHS_A0268] or ompF [EcHS_A1037] or ompN [EcHS_A1463] or ompC [EcHS_A2354] | -
TSULtex: Thiosulfate transport via diffusion (extracellular to periplasm) | Thiosulfate [extracellular space] <-> Thiosulfate [periplasm] | several | - | phoE [EcHS_A0268] or ompF [EcHS_A1037] or ompN [EcHS_A1463] or ompC [EcHS_A2354] | -
TTRCYCtex: Tetracycline transport via diffusion (extracellular to periplasm) | Tetracycline [extracellular space] <-> Tetracycline [periplasm] | several | - | ompN [EcHS_A1463] or ompC [EcHS_A2354] or ompF [EcHS_A1037] or phoE [EcHS_A0268] | -
THRtex: L-threonine transport via diffusion (extracellular to periplasm) | L-Threonine [extracellular space] <-> L-Threonine [periplasm] | several | - | phoE [EcHS_A0268] or ompF [EcHS_A1037] or ompN [EcHS_A1463] or ompC [EcHS_A2354] | -
TUNGStex: Tungstate transport via diffusion (extracellular to periplasm) | Tungstate [extracellular space] <-> Tungstate [periplasm] | several | - | ompC [EcHS_A2354] or ompN [EcHS_A1463] or phoE [EcHS_A0268] or ompF [EcHS_A1037] | -
THYMtex: Thymine transport via diffusion (extracellular to periplasm) | Thymine [extracellular space] <-> Thymine [periplasm] | several | - | ompF [EcHS_A1037] or ompN [EcHS_A1463] or ompC [EcHS_A2354] or phoE [EcHS_A0268] | -
TYMtex: Tyramine transport via diffusion (extracellular to periplasm) | Tyramine [extracellular space] <-> Tyramine [periplasm] | several | - | phoE [EcHS_A0268] or ompF [EcHS_A1037] or ompN [EcHS_A1463] or ompC [EcHS_A2354] | -
TYRPtex: Phopho-L-tyrosine transport via diffusion (extracellular to periplasm) | Phosphotyrosine [extracellular space] <-> Phosphotyrosine [periplasm] | several | - | ompC [EcHS_A2354] or phoE [EcHS_A0268] or ompF [EcHS_A1037] or ompN [EcHS_A1463] | -
TMAOtex: Trimethylamine N-oxide transport via diffusion (extracellular to periplasm) | Trimethylamine N-oxide [extracellular space] <-> Trimethylamine N-oxide [periplasm] | several | - | phoE [EcHS_A0268] or ompF [EcHS_A1037] or ompN [EcHS_A1463] or ompC [EcHS_A2354] | -
TMAtex: Trimethylamine transport via diffusion (extracellular to periplasm) | Trimethylamine [extracellular space] <-> Trimethylamine [periplasm] | several | - | phoE [EcHS_A0268] or ompF [EcHS_A1037] or ompN [EcHS_A1463] or ompC [EcHS_A2354] | -
TYRtex: L-tyrosine transport via diffusion (extracellular to periplasm) | L-Tyrosine [extracellular space] <-> L-Tyrosine [periplasm] | several | - | phoE [EcHS_A0268] or ompF [EcHS_A1037] or ompN [EcHS_A1463] or ompC [EcHS_A2354] | -
UACGAMtex: UDP-N-acetyl-D-glucosamine transport via diffusion (extracellular to periplasm) | UDP-N-acetyl-D-glucosamine [extracellular space] <-> UDP-N-acetyl-D-glucosamine [periplasm] | several | - | phoE [EcHS_A0268] or ompF [EcHS_A1037] or ompN [EcHS_A1463] or ompC [EcHS_A2354] | -
SBTtex: D-sorbitol transport via diffusion (extracellular to periplasm) | D-Sorbitol [extracellular space] <-> D-Sorbitol [periplasm] | several | - | phoE [EcHS_A0268] or ompF [EcHS_A1037] or ompN [EcHS_A1463] or ompC [EcHS_A2354] | -
UDPACGALtex: UDP-N-acetyl-D-galactosamine transport via diffusion (extracellular to periplasm) | UDP-N-acetyl-D-galactosamine [extracellular space] <-> UDP-N-acetyl-D-galactosamine [periplasm] | several | - | phoE [EcHS_A0268] or ompF [EcHS_A1037] or ompN [EcHS_A1463] or ompC [EcHS_A2354] | -
UDPGALtex: UDPgalactose transport via diffusion (extracellular to periplasm) | UDPgalactose [extracellular space] <-> UDPgalactose [periplasm] | several | - | phoE [EcHS_A0268] or ompF [EcHS_A1037] or ompN [EcHS_A1463] or ompC [EcHS_A2354] | -
XANtex: Xanthine transport via diffusion (extracellular to periplasm) | Xanthine [extracellular space] <-> Xanthine [periplasm] | several | - | phoE [EcHS_A0268] or ompF [EcHS_A1037] or ompN [EcHS_A1463] or ompC [EcHS_A2354] | -
XMPtex: XMP transport via diffusion (extracellular to periplasm) | Xanthosine 5'-phosphate [extracellular space] <-> Xanthosine 5'-phosphate [periplasm] | several | - | phoE [EcHS_A0268] or ompF [EcHS_A1037] or ompN [EcHS_A1463] or ompC [EcHS_A2354] | -
UDPGLCURtex: UDP-D-glucuronate transport via diffusion (extracellular to periplasm) | UDP-D-glucuronate [extracellular space] <-> UDP-D-glucuronate [periplasm] | several | - | phoE [EcHS_A0268] or ompF [EcHS_A1037] or ompN [EcHS_A1463] or ompC [EcHS_A2354] | -
UDPGtex: UDPglucose transport via diffusion (extracellular to periplasm) | UDPglucose [extracellular space] <-> UDPglucose [periplasm] | several | - | phoE [EcHS_A0268] or ompF [EcHS_A1037] or ompN [EcHS_A1463] or ompC [EcHS_A2354] | -
XTSNtex: Xanthosine transport via diffusion (extracellular to periplasm) | Xanthosine [extracellular space] <-> Xanthosine [periplasm] | several | - | phoE [EcHS_A0268] or ompF [EcHS_A1037] or ompN [EcHS_A1463] or ompC [EcHS_A2354] | -
XYLUtex: L-xylulose transport via diffusion (extracellular to periplasm) | L-Xylulose [extracellular space] <-> L-Xylulose [periplasm] | several | - | phoE [EcHS_A0268] or ompF [EcHS_A1037] or ompN [EcHS_A1463] or ompC [EcHS_A2354] | -
XYLtex: D-xylose transport via diffusion (extracellular to periplasm) | D-Xylose [extracellular space] <-> D-Xylose [periplasm] | several | - | phoE [EcHS_A0268] or ompF [EcHS_A1037] or ompN [EcHS_A1463] or ompC [EcHS_A2354] | -
UMPtex: UMP transport via diffusion (extracellular to periplasm) | UMP [extracellular space] <-> UMP [periplasm] | several | - | ompF [EcHS_A1037] or ompN [EcHS_A1463] or ompC [EcHS_A2354] or phoE [EcHS_A0268] | -
Zn2tex: Zinc (Zn+2) transport via diffusion (extracellular to periplasm) | Zinc [extracellular space] <-> Zinc [periplasm] | several | - | phoE [EcHS_A0268] or ompF [EcHS_A1037] or ompN [EcHS_A1463] or ompC [EcHS_A2354] | -
URAtex: Uracil transport via diffusion (extracellular to periplasm) | Uracil [extracellular space] <-> Uracil [periplasm] | several | - | phoE [EcHS_A0268] or ompF [EcHS_A1037] or ompN [EcHS_A1463] or ompC [EcHS_A2354] | -
UREAtex: Urea transport via diffusion (extracellular to periplasm) | Urea [extracellular space] <-> Urea [periplasm] | several | - | phoE [EcHS_A0268] or ompF [EcHS_A1037] or ompN [EcHS_A1463] or ompC [EcHS_A2354] | -
SELtex: Selenate transport via diffusion (extracellular to periplasm) | Selenate [extracellular space] <-> Selenate [periplasm] | several | - | ompN [EcHS_A1463] or ompF [EcHS_A1037] or ompC [EcHS_A2354] or phoE [EcHS_A0268] | -
VALtex: L-valine transport via diffusion (extracellular to periplasm) | L-Valine [extracellular space] <-> L-Valine [periplasm] | several | - | phoE [EcHS_A0268] or ompF [EcHS_A1037] or ompN [EcHS_A1463] or ompC [EcHS_A2354] | -
DARBtex: D-arabinose transport via diffusion (extracellular to periplasm) | D Arabinose [extracellular space] <-> D Arabinose [periplasm] | several | - | phoE [EcHS_A0268] or ompF [EcHS_A1037] or ompN [EcHS_A1463] or ompC [EcHS_A2354] | -